GCN2 (SGD:S000002691)
GO-CAM causal activity model. Organism: Saccharomyces cerevisiae S288C.

Annotated activities:
- GCN2 has eukaryotic translation initiation factor 2alpha kinase activity; input SUI2 [direct assay: PMID 8798780]
- GCN2 acts in regulation of translational initiation [direct assay: PMID 7934812]
- GCN2 acts in DNA damage checkpoint signaling [mutant phenotype: PMID 17890903]
- GCN2 acts in positive regulation of cellular response to amino acid starvation [mutant phenotype: PMID 6351059]
- GCN2 has tRNA binding [mutant phenotype: PMID 7623840]
Other statements:
- GCN2 (located in cytosolic ribosome) [direct assay: PMID 2038314]